MNXR115886: RXN-6283.c

Reaction: a tetrahydrofolate + formate + ATP = ADP + an N10-formyltetrahydrofolate + phosphate
Not balanced or not checked.
Compounds:
- a tetrahydrofolate (MNXM13027; metacycM:THF-GLU-N), C19H21N7O5*, charge -1, SMILES [*]C(=O)CC[C@H](NC(=O)C1=CC=C(NC[C@H]2CNC3=C(N2)C(=O)NC(N)=N3)C=C1)C(=O)[O-]
- formate (MNXM39; chebi:15740), CHO2, charge -1, SMILES [H]C(=O)[O-]
- ATP (MNXM3; chebi:30616), C10H12N5O13P3, charge -4, SMILES NC1=NC=NC2=C1N=CN2[C@@H]1O[C@H](COP(=O)([O-])OP(=O)([O-])OP(=O)([O-])[O-])[C@@H](O)[C@H]1O
- ADP (MNXM40333; chebi:456216), C10H12N5O10P2, charge -3, SMILES NC1=NC=NC2=C1N=CN2[C@@H]1O[C@H](COP(=O)([O-])OP(=O)([O-])[O-])[C@@H](O)[C@H]1O
- an N10-formyltetrahydrofolate (MNXM8615; metacycM:FORMYL-THF-GLU-N), C20H21N7O6*, charge -1, SMILES [*]C(=O)CC[C@H](NC(=O)C1=CC=C(N(C=O)C[C@H]2CNC3=C(N2)C(=O)NC(N)=N3)C=C1)C(=O)[O-]
- phosphate (MNXM9; chebi:43474), HO4P, charge -2, SMILES [H]OP(=O)([O-])[O-]
EC numbers: 6.3.4.3 (formate--tetrahydrofolate ligase)

The same reaction in each source database:
- MetaCyc FORMATETHFLIG-RXN: a tetrahydrofolate + ATP + formate => an N10-formyltetrahydrofolate + ADP + phosphate
- ModelSEED rxn24148 (RXN-6283.c): ADP + Phosphate + FORMYL-THF-GLU-N = ATP + Formate + THF-GLU-N
